Reaction catalysed:
- L-seryl-[protein] + UDP-N-acetyl-alpha-D-glucosamine = 3-O-(N-acetyl-beta-D-glucosaminyl)-L-seryl-[protein] + UDP + H(+)
- L-threonyl-[protein] + UDP-N-acetyl-alpha-D-glucosamine = 3-O-(N-acetyl-beta-D-glucosaminyl)-L-threonyl-[protein] + UDP + H(+)
Rhea reactions: L-seryl-[protein] + UDP-N-acetyl-alpha-D-glucosamine = 3-O-(N-acetyl-beta-D-glucosaminyl)-L-seryl-[protein] + UDP + H(+) (RHEA:48904); L-threonyl-[protein] + UDP-N-acetyl-alpha-D-glucosamine = 3-O-(N-acetyl-beta-D-glucosaminyl)-L-threonyl-[protein] + UDP + H(+) (RHEA:48908)
Cofactors recorded on its proteins: a divalent metal cation (1)
Pathways recorded on its proteins:
- Protein modification; protein glycosylation (14)

Swiss-Prot proteins (24 in 20 organisms):
- Arabidopsis thaliana (Mouse-ear cress): SEC (Q9M8Y0), SPY (Q96301)
- Bos taurus (Bovine): EOGT (A0JND3)
- Caenorhabditis elegans: ogt-1 (O18158)
- Canis lupus familiaris (Dog) (Canis familiaris): EOGT (Q5NDL9)
- Drosophila melanogaster (Fruit fly): Eogt (Q9VQB7)
- Eustoma russellianum (Showy prairie gentian) (Eustoma grandiflorum): SPY (Q8LP10)
- Gallus gallus (Chicken): EOGT (Q5NDL3)
- Giardia intestinalis (strain ATCC 50803 / WB clone C6) (Giardia lamblia): GL50803_12081 (A8BFN4)
- Homo sapiens (Human): EOGT (Q5NDL2), OGT (O15294)
- Hordeum vulgare (Barley): SPY (O82422)
- Mus musculus (Mouse): Eogt (Q8BYW9), Ogt (Q8CGY8)
- Oryctolagus cuniculus (Rabbit): OGT (P81436)
- Oryza sativa subsp. japonica (Rice): SPY (Q6YZI0)
- Pan troglodytes (Chimpanzee): EOGT (Q5NDL1)
- Petunia hybrida (Petunia): SPY (O82039)
- Rattus norvegicus (Rat): Eogt (Q5NDL0), Ogt (P56558)
- Solanum lycopersicum (Tomato) (Lycopersicon esculentum): SPY (Q8RVB2)
- Sus scrofa (Pig): OGT (Q27HV0)
- Xenopus laevis (African clawed frog): eogt (Q6GQ23)
- Xenopus tropicalis (Western clawed frog) (Silurana tropicalis): eogt (Q08CY9)

This is EC 2.4.1.255, protein O-GlcNAc transferase.
Other names: OGTase; O-linked N-acetylglucosaminyltransferase
Class: Transferases (EC 2.-.-.-) > Glycosyltransferases (EC 2.4.-.-) > Hexosyltransferases (EC 2.4.1.-)
Comments:
- Within higher eukaryotes post-translational modification of protein serines/threonines with N-acetylglucosamine (O-GlcNAc) is dynamic, inducible and abundant, regulating many cellular processes by interfering with protein phosphorylation.
- EC 2.4.1.255 transfers GlcNAc onto substrate proteins and EC 3.2.1.169 cleaves GlcNAc from the modified proteins.
